PHOSPHO-ARCB-ASP (cpd29484) in ModelSEED biochemistry

Formed in:
- PHOSPHO-ARCB-HIS <=> PHOSPHO-ARCB-ASP (rxn27714)
Consumed in:
- PHOSPHO-ARCB-ASP <=> PHOSPHO-ARCB717 (rxn27713)